Pathway figure: The MUST complex (MAGEL2-USP7-TRIM27) is important for the retromer-mediated endosomal protein recycling pathway
Paper: Cellular and disease functions of the Prader-Willi Syndrome gene MAGEL2. Klementina Fon Tacer, et al. Biochem J. ;474(13):2177-2190. PMC5594744, F3
Possible Homo sapiens genes, matched automatically to the figure's text: USP7, TRIM27, VPS35

Caption: (A) The MUST complex (MAGEL2-USP7-TRIM27) is important for the retromer-mediated endosomal protein recycling pathway. The retromer coat-like complex recognizes membrane protein cargo on endosomes and facilitates their trafficking back to the plasma membrane or trans-Golgi network, sparing them from degradation in lysosomes. Sorting of retromer cargo into tubules emanating from the endosome is facilitated by deposition of actin by the WASH and Arp2/3 complexes to demarcate distinct endosomal domains. Non-degradative ubiquitination of WASH by the MUST complex facilitates WASH activity and endosomal actin accumulation. (B) Molecular mechanism of how the MUST complex regulates WASH activity. Retromer recruits the SHRC complex (WASH, FAM21, CCDC53, SWIP, and Strumpellin) through binding FAM21 and recruits the MUST complex by binding MAGEL2. The MUST complex promotes the activation of SHRC by K63-linked polyubiquitination of WASH leading to VCA exposure and Arp2/3 and actin binding to generate endosomal F-actin. USP7 deubiquitinating activity functions to prevent TRIM27 auto-ubiquitination and degradation, as well as fine-tuning WASH ubiquitination levels. Too little or too much WASH ubiquitination and thus endosomal F-actin levels are both detrimental to recycling.
